Type: synthetic organic

Targets:
- GABAA receptor ρ1 subunit [GABRR1] (antagonist, selective; human)
- GABAA receptor ρ2 subunit [GABRR2] (antagonist, selective; human)
- GABAA receptor ρ3 subunit [GABRR3] (antagonist, selective; human)

Ligand: cis-3-ACPBPA